MNXR168305: reaction in the MetaNetX namespace

Reaction: 1-hexadecanoyl-2-(5Z,8Z,11Z,14Z-eicosatetraenoyl)-sn-glycerol (MNXM49391) + phosphate (MNXM9) = 1-hexadecanoyl-2-(5Z,8Z,11Z,14Z-eicosatetraenoyl)-sn-glycero-3-phosphate (MNXM66487) + H2O (WATER)
Mass and charge balanced.
Compounds:
- 1-hexadecanoyl-2-(5Z,8Z,11Z,14Z-eicosatetraenoyl)-sn-glycerol (MNXM49391; chebi:77096), C39H68O5, charge 0, SMILES CCCCC/C=C\C/C=C\C/C=C\C/C=C\CCCC(=O)O[C@@H](CO)COC(=O)CCCCCCCCCCCCCCC
- phosphate (MNXM9; chebi:43474), HO4P, charge -2, SMILES [H]OP(=O)([O-])[O-]
- 1-hexadecanoyl-2-(5Z,8Z,11Z,14Z-eicosatetraenoyl)-sn-glycero-3-phosphate (MNXM66487; chebi:72864), C39H67O8P, charge -2, SMILES CCCCC/C=C\C/C=C\C/C=C\C/C=C\CCCC(=O)O[C@H](COC(=O)CCCCCCCCCCCCCCC)COP(=O)([O-])[O-]
- H2O (WATER; mnx:WATER), H2O, charge 0, SMILES [H]O[H]

The same reaction in each source database:
- Rhea 43260: 1-hexadecanoyl-2-(5Z,8Z,11Z,14Z-eicosatetraenoyl)-sn-glycero-3-phosphate + H2O = 1-hexadecanoyl-2-(5Z,8Z,11Z,14Z-eicosatetraenoyl)-sn-glycerol + phosphate
